# Caveolin complex

Organism: Rattus norvegicus
Source: CORUM
Cell line: lung
Purification: coimmunoprecipitation; cosedimentation through density gradients
Reference: PMID 15293782

Subunits (6):
- Actb (actin, beta): Actin, cytoplasmic 1
- Actg1 (actin, gamma 1): Actin, cytoplasmic 2
- Cav1 (caveolin 1): Caveolin-1
- Cav2 (caveolin 2): Caveolin-2
- Cyb5r3 (cytochrome b5 reductase 3): NADH-cytochrome b5 reductase 3
- Flot2 (flotillin 2): Flotillin-2

Functions: detection of mechanical stimulus; response to mechanical stimulus; blood circulation; plasma membrane
